Relations between molecules in a Homo sapiens pathway from HumanCyc.
These relations were computed from reaction records, so a cited paper may support only one of the underlying steps.

B3GNT2 catalyses a step that precedes the step catalysed by B4GALT1 [PMID 1903938, 3094506, 3144273, 9405390, 9405606, 9435216 and 9 more]; B4GALT2 [PMID 9405390, 9892646]; B4GALT4 [PMID 9792633, 9892646, 35508452].
B3GNT5 catalyses a step that precedes the step catalysed by B4GALT1 [PMID 9857011, 11283017]; B4GALT3 [PMID 9405390, 11283017]; B4GALT4 [PMID 9792633, 11283017].
B4GALT1 catalyses a step that precedes the step catalysed by B3GNT2 [PMID 1903938, 3094506, 3144273, 9405390, 9405606, 9435216 and 11 more]; ST3GAL4 [PMID 7901202, 9857011, 12763019]; ST3GAL6 [PMID 9857011, 10206952]; ST6GAL1 [PMID 4723915, 8027041, 9597550, 9857011, 12763019]; ST8SIA2 [PMID 9857011, 12763019]; ST8SIA3 [PMID 9857011].
B4GALT2 catalyses a step that precedes the step catalysed by B3GNT2 [PMID 9405390, 9892646, 35508452]; ST3GAL6 [PMID 9405390, 10206952].
B4GALT3 catalyses a step that precedes the step catalysed by B3GNT2 [PMID 9405390, 9892646]; ST3GAL4 [PMID 7901202, 9405390]; ST3GAL6 [PMID 9405390, 10206952]; ST6GAL1 [PMID 4723915, 9405390]; ST8SIA2, ST8SIA3 [PMID 9405390].
B4GALT4 catalyses a step that precedes the step catalysed by B3GNT2 [PMID 9792633, 9892646]; ST3GAL4 [PMID 7901202, 9792633]; ST3GAL6 [PMID 9792633, 10206952]; ST6GAL1 [PMID 9792633, 35508452]; ST8SIA2, ST8SIA3 [PMID 9792633].
B4GALT6 catalyses a step that precedes the step catalysed by B3GNT5 [PMID 10320813, 11283017, 20547865, 23882130, 24498430, 33673027]; ST6GAL1 [PMID 849932, 4723915, 10320813].
UGCG catalyses a step that precedes the step catalysed by B4GALT6 [PMID 8643456, 10320813, 14662772, 15799713, 23290777, 23882130 and 2 more].
N-acetyl-beta-D-glucosaminyl-(1->3)-beta-D-galactosyl-(1->4)-N-acetyl-beta-D-glucosaminyl-(1->3)-beta-D-galactosyl-(1->4)-beta-D-glucosylceramide is consumed under control of B4GALT1 [PMID 9857011]; B4GALT2 [PMID 9405390]; B4GALT4 [PMID 9792633].
beta-D-galactosyl-(1->4)-beta-D-glucosyl-(1<->1)-N-acylsphingosine is consumed under control of B3GNT5 [PMID 11283017, 20547865].
beta-D-glucosyl-N-acylsphingosine is consumed under control of B4GALT6 [PMID 10320813, 23882130, 24498430, 33673027].
N-acylsphingosine is consumed under control of UGCG [PMID 8643456, 14662772, 15799713, 23290777].
UDP-N-acetyl-alpha-D-glucosamine(2-) is consumed under control of B3GNT2 [PMID 9405606, 9417100, 9892646, 10747980, 11042166, 11283017 and 9 more]; B3GNT5 [PMID 9417100, 11042166, 11283017, 11821425, 15486459, 15560372 and 3 more].
CMP-N-acetyl-beta-neuraminate(2-) is consumed under control of ST3GAL4 [PMID 7901202, 8288606, 8333853, 8611500, 8920913, 9822625 and 6 more]; ST3GAL6 [PMID 8288606, 8333853, 8611500, 8920913, 9822625, 10206952 and 4 more]; ST6GAL1 [PMID 849932, 2373995, 4723915, 8027041, 12235148, 12603328 and 6 more]; ST8SIA2, ST8SIA3 [PMID 7559389, 8631981, 9199191, 9826427, 11279095].
UDP-alpha-D-glucose(2-) is consumed under control of UGCG [PMID 8643456].
N-acetyl-beta-D-galactosaminyl-(1->3)-beta-D-galactosyl-(1->4)-beta-D-glucosylceramide is consumed under control of B4GALT1 [PMID 9857011]; B4GALT3 [PMID 9405390]; B4GALT4 [PMID 9792633].
beta-D-galactosyl-(1->4)-N-acetyl-beta-D-galactosaminyl-(1->3)-beta-D-galactosyl-(1->4)-beta-D-glucosylceramide is consumed under control of B3GNT2 [PMID 9892646]; ST3GAL4 [PMID 7901202]; ST3GAL6 [PMID 10206952]; ST6GAL1, ST8SIA2, ST8SIA3.
UDP-alpha-D-galactose(2-) is consumed under control of B4GALT1 [PMID 806951, 1714903, 9597550, 9857011, 10935626, 11419947 and 7 more]; B4GALT2, B4GALT3 [PMID 1714903, 9405390, 9597550, 11588157, 11901181, 15939404 and 1 more]; B4GALT4 [PMID 1714903, 9597550, 9792633, 11588157, 11901181, 15939404 and 2 more]; B4GALT6 [PMID 1714903, 9435216, 9597550, 10320813, 11588157, 11901181 and 5 more].
N-acetyl-beta-D-glucosaminyl-(1->3)-beta-D-galactosyl-(1->4)-N-acetyl-beta-D-glucosaminyl-(1->3)-beta-D-galactosyl-(1->4)-beta-D-glucosylceramide is used to produce UDP(3-).
beta-D-galactosyl-(1->4)-beta-D-glucosyl-(1<->1)-N-acylsphingosine is used to produce UDP(3-) [PMID 1601877, 7890749, 10748143, 11018043, 11283017, 12888565 and 3 more]; N-acetyl-beta-D-galactosaminyl-(1->3)-beta-D-galactosyl-(1->4)-beta-D-glucosylceramide.
beta-D-glucosyl-N-acylsphingosine is used to produce UDP(3-), beta-D-galactosyl-(1->4)-beta-D-glucosyl-(1<->1)-N-acylsphingosine [PMID 23882130, 24498430, 33673027].
N-acylsphingosine is used to produce beta-D-glucosyl-N-acylsphingosine [PMID 8643456, 14662772, 15799713, 23290777]; UDP(3-) [PMID 423891, 8643456, 9125199, 14662772, 15799713, 23290777].
UDP-N-acetyl-alpha-D-glucosamine(2-) is used to produce N-acetyl-beta-D-galactosaminyl-(1->3)-beta-D-galactosyl-(1->4)-beta-D-glucosylceramide, N-acetyl-beta-D-glucosaminyl-(1->3)-beta-D-galactosyl-(1->4)-N-acetyl-beta-D-glucosaminyl-(1->3)-beta-D-galactosyl-(1->4)-beta-D-glucosylceramide; UDP(3-) [PMID 1329093, 1702225, 1827260, 3740419, 4337336, 5063602 and 87 more].
CMP-N-acetyl-beta-neuraminate(2-) is used to produce alpha-Neup5NAc-(2->3)-beta-D-Galp-(1->4)-beta-D-GlcpNAc-(1->3)-beta-D-Galp-(1->4)-beta-D-Glcp-(1<->1')-Cer [PMID 10206952]; cytidine 5'-monophosphate(2-) [PMID 2373995, 7559389, 7901202, 8027041, 8288606, 8333853 and 36 more].
UDP-alpha-D-glucose(2-) is used to produce UDP(3-), beta-D-glucosyl-N-acylsphingosine.
N-acetyl-beta-D-galactosaminyl-(1->3)-beta-D-galactosyl-(1->4)-beta-D-glucosylceramide is used to produce UDP(3-), beta-D-galactosyl-(1->4)-N-acetyl-beta-D-galactosaminyl-(1->3)-beta-D-galactosyl-(1->4)-beta-D-glucosylceramide.
beta-D-galactosyl-(1->4)-N-acetyl-beta-D-galactosaminyl-(1->3)-beta-D-galactosyl-(1->4)-beta-D-glucosylceramide is used to produce N-acetyl-beta-D-glucosaminyl-(1->3)-beta-D-galactosyl-(1->4)-N-acetyl-beta-D-glucosaminyl-(1->3)-beta-D-galactosyl-(1->4)-beta-D-glucosylceramide, UDP(3-), alpha-Neup5NAc-(2->3)-beta-D-Galp-(1->4)-beta-D-GlcpNAc-(1->3)-beta-D-Galp-(1->4)-beta-D-Glcp-(1<->1')-Cer, cytidine 5'-monophosphate(2-).
UDP-alpha-D-galactose(2-) is used to produce beta-D-galactosyl-(1->4)-beta-D-glucosyl-(1<->1)-N-acylsphingosine [PMID 23882130, 24498430, 33673027]; UDP(3-) [PMID 806951, 1714903, 2333095, 6156677, 7072193, 8631849 and 31 more]; beta-D-galactosyl-(1->4)-N-acetyl-beta-D-galactosaminyl-(1->3)-beta-D-galactosyl-(1->4)-beta-D-glucosylceramide.
B3GNT2 controls production of N-acetyl-beta-D-glucosaminyl-(1->3)-beta-D-galactosyl-(1->4)-N-acetyl-beta-D-glucosaminyl-(1->3)-beta-D-galactosyl-(1->4)-beta-D-glucosylceramide [PMID 9892646]; UDP(3-) [PMID 9405606, 9417100, 9892646, 10747980, 11042166, 11283017 and 9 more].
B3GNT5 controls production of UDP(3-) [PMID 9417100, 11042166, 11283017, 11821425, 15486459, 15560372 and 3 more]; N-acetyl-beta-D-galactosaminyl-(1->3)-beta-D-galactosyl-(1->4)-beta-D-glucosylceramide [PMID 11283017].
B4GALT1 controls production of UDP(3-) [PMID 806951, 1714903, 1903938, 3094506, 3144273, 9405390 and 13 more]; beta-D-galactosyl-(1->4)-N-acetyl-beta-D-galactosaminyl-(1->3)-beta-D-galactosyl-(1->4)-beta-D-glucosylceramide [PMID 9857011].
B4GALT2 controls production of UDP(3-) [PMID 1714903, 9405390, 9597550, 11588157, 11901181, 17021253].
B4GALT3 controls production of UDP(3-) [PMID 1714903, 9405390, 9597550, 11588157, 11901181, 17021253]; beta-D-galactosyl-(1->4)-N-acetyl-beta-D-galactosaminyl-(1->3)-beta-D-galactosyl-(1->4)-beta-D-glucosylceramide [PMID 9405390].
B4GALT4 controls production of UDP(3-) [PMID 1714903, 9597550, 9792633, 11588157, 11901181, 17021253 and 1 more]; beta-D-galactosyl-(1->4)-N-acetyl-beta-D-galactosaminyl-(1->3)-beta-D-galactosyl-(1->4)-beta-D-glucosylceramide [PMID 9792633].
B4GALT6 controls production of beta-D-galactosyl-(1->4)-beta-D-glucosyl-(1<->1)-N-acylsphingosine [PMID 10320813, 11172001, 23882130, 24498430, 33673027]; UDP(3-) [PMID 1714903, 7930586, 9435216, 9597550, 10320813, 11172001 and 6 more].
ST3GAL4 controls production of alpha-Neup5NAc-(2->3)-beta-D-Galp-(1->4)-beta-D-GlcpNAc-(1->3)-beta-D-Galp-(1->4)-beta-D-Glcp-(1<->1')-Cer [PMID 7901202]; cytidine 5'-monophosphate(2-) [PMID 7901202, 8288606, 8333853, 8611500, 8920913, 9822625 and 5 more].
ST3GAL6 controls production of alpha-Neup5NAc-(2->3)-beta-D-Galp-(1->4)-beta-D-GlcpNAc-(1->3)-beta-D-Galp-(1->4)-beta-D-Glcp-(1<->1')-Cer [PMID 10206952]; cytidine 5'-monophosphate(2-) [PMID 8288606, 8333853, 8611500, 8920913, 9822625, 10206952 and 4 more].
ST6GAL1 controls production of cytidine 5'-monophosphate(2-) [PMID 849932, 2373995, 4723915, 8027041, 12235148, 12603328 and 5 more].
Each of ST8SIA2, ST8SIA3 controls production of alpha-Neup5NAc-(2->3)-beta-D-Galp-(1->4)-beta-D-GlcpNAc-(1->3)-beta-D-Galp-(1->4)-beta-D-Glcp-(1<->1')-Cer; cytidine 5'-monophosphate(2-) [PMID 7559389, 8631981, 9199191, 9826427, 11279095].
UGCG controls production of UDP(3-), beta-D-glucosyl-N-acylsphingosine [PMID 8643456, 14662772, 15799713, 23290777].
Each of N-acetyl-beta-D-glucosaminyl-(1->3)-beta-D-galactosyl-(1->4)-N-acetyl-beta-D-glucosaminyl-(1->3)-beta-D-galactosyl-(1->4)-beta-D-glucosylceramide, N-acetyl-beta-D-galactosaminyl-(1->3)-beta-D-galactosyl-(1->4)-beta-D-glucosylceramide reacts with UDP-alpha-D-galactose(2-).
beta-D-galactosyl-(1->4)-beta-D-glucosyl-(1<->1)-N-acylsphingosine reacts with UDP-N-acetyl-alpha-D-glucosamine(2-) [PMID 11283017, 20547865].
beta-D-glucosyl-N-acylsphingosine reacts with UDP-alpha-D-galactose(2-) [PMID 23882130, 24498430, 33673027].
N-acylsphingosine reacts with UDP-alpha-D-glucose(2-).
Each of UDP-N-acetyl-alpha-D-glucosamine(2-), CMP-N-acetyl-beta-neuraminate(2-) reacts with beta-D-galactosyl-(1->4)-N-acetyl-beta-D-galactosaminyl-(1->3)-beta-D-galactosyl-(1->4)-beta-D-glucosylceramide.

Genes (13): B3GNT2, B3GNT5, B4GALT1, B4GALT2, B4GALT3, B4GALT4, B4GALT6, ST3GAL4, ST3GAL6, ST6GAL1, ST8SIA2, ST8SIA3, UGCG
Small molecules (13): CMP-N-acetyl-beta-neuraminate(2-); N-acetyl-beta-D-galactosaminyl-(1->3)-beta-D-galactosyl-(1->4)-beta-D-glucosylceramide; N-acetyl-beta-D-glucosaminyl-(1->3)-beta-D-galactosyl-(1->4)-N-acetyl-beta-D-glucosaminyl-(1->3)-beta-D-galactosyl-(1->4)-beta-D-glucosylceramide; N-acylsphingosine; UDP(3-); UDP-N-acetyl-alpha-D-glucosamine(2-); UDP-alpha-D-galactose(2-); UDP-alpha-D-glucose(2-); alpha-Neup5NAc-(2->3)-beta-D-Galp-(1->4)-beta-D-GlcpNAc-(1->3)-beta-D-Galp-(1->4)-beta-D-Glcp-(1<->1')-Cer; beta-D-galactosyl-(1->4)-N-acetyl-beta-D-galactosaminyl-(1->3)-beta-D-galactosyl-(1->4)-beta-D-glucosylceramide; beta-D-galactosyl-(1->4)-beta-D-glucosyl-(1<->1)-N-acylsphingosine; beta-D-glucosyl-N-acylsphingosine; cytidine 5'-monophosphate(2-)

Pathway: neolacto-series glycosphingolipids biosynthesis